Pathway figure: STIM proteins in neutrophil functions
Paper: The role of STIM proteins in neutrophil functions. Nicolas Demaurex, et al. J Physiol. 2018 Jul 15;596(14):2699-2708. PMC6046061, F1
Candidate Homo sapiens genes, from OCR of the figure and alias matching: STIM2, PRRT2, PRKCA, PRKCB, PRKCD, PRKCE, PRKCG, PRKCH, PRKCI, PRKCQ, PRKCZ, PRKD3, NCF1, ADM, YME1L1, CXCL10, CXCL11, CXCL12, CXCL13, CXCL14, CXCL9, PF4, CXCL1, CXCL2, CXCL3, CXCL5, CXCL6, CXCL8, PPBP, DECR1, SOD1, SOD2, SOD3, SGSM3, MPO, EPHB2, MAPK1, MAPK3, NFKB1, RELA, RELB, REL, NFKB2, CRK, MAPK14, AIMP2, GRAP2, AHSA1, POLDIP2, MAPK11, MAPK12, MAPK13, CHUK, IKBKB, IKBKG, IKBKE, TBK1

Caption: (1) Store‐operated Ca2+ entry (SOCE) mediated by STIM1‐ORAI1 is triggered by high‐dose receptor stimulation, for example FPRs, PAFR or C5aR. Receptor engagement results in InsP3 generation, binding of its cognate receptor in the endoplasmic reticulum (ER) and the release of Ca2+ from ER‐Ca2+ stores. This initiates STIM1 conformational change, translocation and gating of plasma‐membrane residing channels such as ORAI or TRPC. (2) SOCE contributes to the assembly and stabilization of the NADPH oxidase (NOX2), e.g. by activating PKC, in collaboration with additional factors such as DAG, to provide phosphorylation of the cytosolic NOX2 subunit p47phox. NOX2 produces superoxide (O2−) anions that in the phagosome are enzymatically transformed to hydrogen peroxide (H2O2) and hypochlorous acid (HOCl) by superoxide dismutase (SOD) and myeloperoxidase (MPO), respectively. (3) Phagocytosis, mediated by engagement of pathogen‐associated molecular patterns (PAMP) with specific receptors, is dependent on SOCE. (Suggested) Phagocytosis is promoted by local Ca2+ signals fuelled by STIM1‐ORAI1 interactions on phagosomes. (4) Low‐dose agonist receptor engagement, for example FPR activation by low doses (<100 nM) of its agonist fMLF, activates SOCE mediated by STIM2. (5) (Suggested) STIM2‐mediated SOCE is triggered by PAMP/Chemokine‐receptor engagement and involved in the Ca2+‐dependent phosphorylation and activation of downstream signalling cascades activating IKKα/β kinase and the transcription factor (TF, purple) NfkB, regulating the expression of target genes (e.g. cytokine expression). The MAP‐kinase pathway and the phosphorylation of kinases p38 and ERK1/2 were shown not to be regulated by STIM2. Dashed lines indicate multi‐step interactions, orange lines indicate STIM2 dependency, P indicates phosphorylation. Only the functions and molecular players linked to STIM‐mediated Ca2+signalling are depicted, excluding a broad range of factors contributing to ROS production, phagocytosis and cytokine synthesis. Abbreviations: MAP, mitogen‐activated protein (kinase); IKKα/β, IκB kinase alpha/beta; ERK, extracellular signal‐regulated kinase; NfkB, nuclear factor ‘kappa‐light‐chain‐enhancer’ of activated B‐cells; InsP3, inositol trisphosphate; FPR, formylated peptide receptor; PKC, protein kinase C.
